RPS6KA3 (ribosomal protein S6 kinase, 90kDa, polypeptide 3)
Signalling relations curated in SPIKE. Organism: Homo sapiens.

Member of: RSK1/2 (family)
Upstream: ERK activates (+) RPS6KA3 by phosphorylation [Smith 1999, PMID 9915826] [Zhao 1996, PMID 8939914]
Upstream: MAPK3 activates (+) RPS6KA3 by phosphorylation [Smith 1999, PMID 9915826] [Zhao 1996, PMID 8939914]
Upstream: MAPK1 activates (+) RPS6KA3 by phosphorylation [Smith 1999, PMID 9915826] [Zhao 1996, PMID 8939914]
Downstream: RPS6KA3 activates (+) RPTOR by phosphorylation [Carri?re 2008, PMID 18722121]
Downstream: RPS6KA3 inhibits (-) DAPK1 by phosphorylation [Anjum 2005, PMID 16213824]
Downstream: RPS6KA3 inhibits (-) BAD by phosphorylation [Bertolotto 2000, PMID 10976111] [Bonni 1999, PMID 10558990] [She 2002, PMID 11983683]
Downstream: RPS6KA3 inhibits (-) TSC2 by phosphorylation [Kwiatkowski 2005, PMID 16244323]
Downstream: RPS6KA3 activates (+) H3 by phosphorylation, acting on H3C7 [Sassone-Corsi 1999, PMID 10436156]
Interacts with: MCC (Y2H) [PMID 17145710]; CSNK2B (Y2H) [PMID 10094392]; GSTK1 (Y2H) [PMID 17145710, 17353931]